# acrosomal protein SP-10
KEGG ortholog K25373
Symbol: ACRV1

[Functional classification]
KEGG Orthology (KO) > Brite Hierarchies > Protein families: signaling and cellular processes > Cilium and associated proteins
Cilium and associated proteins > Motile cilia and associated proteins > Sperm associated proteins

[Genes in model organisms]
Homo sapiens (human): ACRV1
Mus musculus (house mouse): Acrv1
Rattus norvegicus (rat): Acrv1

[References]
Wright RM et al. Cloning and sequencing of cDNAs coding for the human intra-acrosomal antigen SP-10. Biol Reprod 42:693-701 (1990) PMID:1693291
